ModelSEED biochemistry: transport reactions without an EC number (part 9 of 32)

5116 reactions.

H+ [inside] + Guanosine [inside] <=> H+ [outside] + Guanosine [outside]
  guanosine mitochondrial transport via proton symport, rxn09747; MetaCyc TRANS-RXN-474; BiGG GSNt2, GSNt2m, GSNt2pp, GSNt2r, U175, U192; also called Guanosine ion-coupled transport; Transport of guanosine; guanosine transport in via proton symport; guanosine transport via proton symport; obsolete duplicate of rxn05204, rxn08671
Glycerol-3-phosphate [inside] <=> Glycerol-3-phosphate [outside]
  Transport of sn-glycerol 3-phosphate, mitochondrial, rxn09749; dG'0 0.0 +/- 1.1 kcal/mol (Group contribution); BiGG GLYC3Ptex, GLYC3Ptm, U152; Rhea 34967, 34968, 34969, 34970; also called Glycerol-3-phosphate transport via diffusion; Transport of sn-glycerol 3-phosphate; glycerol 3-phosphate transport; glycerol-3-phosphatase transporter; obsolete duplicate of rxn08643, rxn11234, rxn34379
L-Glutamate [inside] + hydroxide ion [outside] <=> L-Glutamate [outside] + hydroxide ion [inside]
  Transport of glutamate, mitochondrial, rxn09750; BiGG GLUt5m, U135; also called L-glutamate transport via hydroxide ion antiport; Transport of glutamate
L-Glutamate [inside] + H+ [inside] <=> L-Glutamate [outside] + H+ [outside]
  Mitochondrial aspartate-glutamate transporter AGC1, rxn09751; dG'0 0.0 +/- 1.1 kcal/mol (Group contribution); BiGG AGC1_1, GLUt2, GLUt2m, GLUt2n, GLUt2r, GLUt2rpp; also called Amino acid transporter (glu-L); L-glutamate reversible transport via proton symport; L-glutamate transport in via proton symport; L-glutamate transport in/out via proton symporter; obsolete duplicate of rxn05297, rxn08631, rxn09813, rxn13303, rxn34378
Glycolaldehyde [inside] <=> Glycolaldehyde [outside]
  glycoaldehyde mitochondrial transport, rxn09752; dG'0 0.0 +/- 0.6 kcal/mol (Group contribution); BiGG GCALDt, GCALDtm, U215; also called Glycoaldehydye reversible transport; glycoaldehyde transport; obsolete duplicate of rxn09680, rxn38746
Fumarate [outside] + FADH2 [inside] => FAD [inside] + Succinate [outside]
  Fumarate reductase, rxn09753; BiGG FRDcm, YEL047C
Formate [outside] <=> Formate [inside]
  formate mitochondrial transport, rxn09754; MetaCyc TRANS-RXN-1; BiGG FORt, FORtex, FORtm, FORtppi, U203; Rhea 29679, 29680, 29681, 29682; also called EX_for_e; JM_Cre_779; TRANS-RXN-1.cp; Transport of formate; obsolete duplicate of rxn08525, rxn08526, rxn09682, rxn34095
FAD [inside] + FMN [outside] <=> FAD [outside] + FMN [inside]
  Mitochondrial FAD carrier protein FLX1, rxn09755; BiGG FADFMNtm, FLX1; also called FAD carrier protein FLX1; FAD/FMN antiport
Octadecynoyl-ACP [outside] <=> Octadecynoyl-ACP [inside]
  fatty-acyl-ACP mitochondrial transport, rxn09756; BiGG FA182ACPtm; also called fatty-acyl-ACP transport
Octadecenoyl-ACP [outside] <=> Octadecenoyl-ACP [inside]
  fatty-acyl-ACP mitochondrial transport, rxn09757; BiGG FA181ACPtm; also called fatty-acyl-ACP transport
Octadecanoyl-ACP [outside] <=> Octadecanoyl-ACP [inside]
  Acyl-[acyl-carrier-protein] transporter, mitochondrial, rxn09758; BiGG FA180ACPtm, UAcyl_8_2; also called Acyl-[acyl-carrier-protein] transporter; fatty-acyl-ACP transport
Hexadecenoyl-ACP [outside] <=> Hexadecenoyl-ACP [inside]
  fatty-acyl-ACP mitochondrial transport, rxn09759; BiGG FA161ACPtm; also called fatty-acyl-ACP transport
Palmitoyl-ACP [outside] <=> Palmitoyl-ACP [inside]
  fatty-acyl-ACP mitochondrial transport, rxn09760; BiGG FA160ACPtm; also called fatty-acyl-ACP transport
Tetradecenoyl-ACP [outside] <=> Tetradecenoyl-ACP [inside]
  fatty-acyl-ACP mitochondrial transport, rxn09761; BiGG FA141ACPtm; also called fatty-acyl-ACP transport
Myristoyl-ACP [outside] <=> Myristoyl-ACP [inside]
  Acyl-[acyl-carrier-protein] transporter, mitochondrial, rxn09762; BiGG UAcyl_7_1; also called Acyl-[acyl-carrier-protein] transporter
Dodecanoyl-ACP [outside] <=> Dodecanoyl-ACP [inside]
  Acyl-[acyl-carrier-protein] transporter, mitochondrial, rxn09763; BiGG FA120ACPtm, UAcyl_6_1; also called Acyl-[acyl-carrier-protein] transporter
Ethanol [inside] <=> Ethanol [outside]
  Transport of ethanol, mitochondrial, rxn09764; MetaCyc TRANS-RXN0-546; BiGG ETOHt, ETOHt1, ETOHtex, ETOHtm, U111, U204; Rhea 35267, 35268, 35269, 35270; also called EX_etoh_e; Passive diffusion of ethanol; Transport of ethanol; ethanol diffusion; obsolete duplicate of rxn08428, rxn09683, rxn33481, rxn34210
D-Erythrose4-phosphate [inside] <=> D-Erythrose4-phosphate [outside]
  D-erythrose 4-phosphate mtiochondrial transport via diffusion, rxn09765; dG'0 0.0 +/- 1.3 kcal/mol (Group contribution); BiGG E4Ptm; also called D-erythrose 4-phosphate transport via diffusion; R_Intracellular_D_Erythrose_4_phosphate_transport
4-Hydroxy-L-glutamate [inside] <=> 4-Hydroxy-L-glutamate [outside]
  L-erythro-4-hydroxyglutamate mitochondrial transport via diffusion, rxn09766; dG'0 0.0 +/- 1.3 kcal/mol (Group contribution); BiGG E4HGLUtm, E4HGLUtp; also called L-erythro-4-hydroxyglutamate transport via diffusion
Succinate [outside] + L-Malate [inside] <=> Succinate [inside] + L-Malate [outside]
  Mitochondrial dicarboxylate transporter, rxn09767; dG'0 0.0 +/- 1.2 kcal/mol (Group contribution); MetaCyc TRANS-RXN-106B; BiGG DIC1_1, DICtm; Rhea 29327, 29328, 29329, 29330; also called TRANS-RXN-106B.cp; dicarboxylate transport; dicarboxylate transporter; malate:succinate antiport
Dihydropteroate [inside] <=> Dihydropteroate [outside]
  Dihydropteroate mitochondrial transport via diffusion, rxn09768; BiGG DHPTtm; also called Dihydropteroate transport via diffusion
Dihydroneopterin [inside] <=> Dihydroneopterin [outside]
  dhnpt mitochondrial transport, rxn09769; BiGG DHNPTtm; also called dhnpt transport
Dihydrofolate [inside] <=> Dihydrofolate [outside]
  Transport of dihydrofolate, mitochondrial, rxn09770; BiGG DHFtm, U146; also called Transport of dihydrofolate; dihydrofolate reversible transport
Glycerone-phosphate [outside] <=> Glycerone-phosphate [inside]
  Transport of glycerone phosphate, mitochondrial, rxn09771; dG'0 0.0 +/- 0.9 kcal/mol (Group contribution); BiGG DHAPtm, U151; also called Transport of glycerone phosphate; dihydroxyacetone phosphate transport
H+ [inside] + D-Lactate [inside] <=> H+ [outside] + D-Lactate [outside]
  D-lactate transport, mitochondrial, rxn09772; dG'0 0.0 +/- 0.7 kcal/mol (Group contribution); MetaCyc TRANS-RXN0-515; BiGG D-LACt2, D-LACt2pp, D-LACtm; also called D-lactate transport; D-lactate transport via proton symport; lactate:proton symport; obsolete duplicate of rxn08350, rxn10171
Carnitine [outside] <=> Carnitine [inside]
  Transport of carnitine, mitochondrial, rxn09773; BiGG AGP2, CRNt, CRNtex, CRNtim, CRNtp, U124; Rhea 34959, 34960, 34961, 34962; also called General amino acid permease AGP2; L-carnitine reversible transport; L-carnitine transport via diffusion; Transport of carnitine; obsolete duplicate of rxn08265, rxn09691, rxn09858
Carnitine [outside] + O-Acetylcarnitine [inside] <=> Carnitine [inside] + O-Acetylcarnitine [outside]
  Transport of L-carnitine and O-acyl-L-carnitine, rxn09774; MetaCyc TRANS-RXN-177; BiGG CRC1, CRNCARtm, CRNCARtp; Rhea 49908, 49909, 49910, 49911; also called carnithine-acetylcarnithine carrier; carnitine carrier; carnitine-acetylcarnitine carrier
CO2 [inside] <=> CO2 [outside]
  Transport of CO2, mitochondrial, rxn09775; dG'0 0.0 +/- 0.0 kcal/mol (Group contribution); MetaCyc TRANS-RXN0-545; BiGG CO2t, CO2tex, CO2tg, CO2tm, CO2tn, CO2tp; also called CO2 transport; CO2 transport (diffusion); CO2 transport out via diffusion; CO2 transport via diffusion; obsolete duplicate of rxn05467, rxn08237, rxn08238, rxn09706, rxn09821, rxn09860, rxn09876, rxn31163, rxn33396
CMP [inside] <=> CMP [outside]
  Transport of CMP, mitochondrial, rxn09776; BiGG CMPtex, CMPtm, U121; also called CMP transport via diffusion; CMP transport, diffusion; Transport of CMP; obsolete duplicate of rxn08236, rxn29324, rxn32402, rxn34359
Citrate [inside] + Isocitrate [outside] <=> Citrate [outside] + Isocitrate [inside]
  Tricarboxylate transport protein, rxn09777; BiGG CITtcm, CITtcp, CTP1_3; also called citrate/isocitrate antiport
Phosphoenolpyruvate [outside] + Citrate [inside] <=> Phosphoenolpyruvate [inside] + Citrate [outside]
  Tricarboxylate transport protein, rxn09778; BiGG CITtbm, CTP1_2
L-Malate [outside] + Citrate [inside] <=> L-Malate [inside] + Citrate [outside]
  Tricarboxylate transport protein, rxn09779; BiGG CITtam, CITtap, CTP1_1; also called citrate/malate antiport
ATP [outside] + ADP [inside] + H+ [inside] <=> ATP [inside] + ADP [outside] + H+ [outside]
  ADP/ATP transporter, mitochondrial, rxn09780; BiGG ATPtm-H, ATPtp-H; also called ADP/ATP transporter
L-Aspartate [inside] + H+ [inside] <=> L-Aspartate [outside] + H+ [outside]
  Mitochondrial aspartate-glutamate transporter AGC1, rxn09781; dG'0 0.0 +/- 1.0 kcal/mol (Group contribution); BiGG AGC1_2, AGP3_2, ASPt2, ASPt2m, ASPt2n, ASPt2pp; also called Amino acid transporter (asp-L); Aspartate-H+ symport; General amino acid permease AGP3; L-aspartate reversible transport via proton symport; obsolete duplicate of rxn05217, rxn09825, rxn13233, rxn34358, rxn34456, rxn39046
H+ [inside] + L-Asparagine [inside] <=> H+ [outside] + L-Asparagine [outside]
  asparagine mitochondrial transport via proton transport, rxn09782; MetaCyc TRANS-RXN-262; BiGG AGP1_3, ASNt2, ASNt2m, ASNt2r, ASNt2rpp, ASNt7; also called Asparagine/H+ symporter; General amino acid permease AGP1; L-asparagine reversible transport via proton symport; L-asparagine transport in via proton symport; obsolete duplicate of rxn05508, rxn08161, rxn13230, rxn34455
L-Arginine [inside] + H+ [inside] <=> L-Arginine [outside] + H+ [outside]
  arginine mitochondrial transport via proton symport, rxn09783; MetaCyc RXN-22625; BiGG ALP1, ARGt2, ARGt2m, ARGt2r, CAN1_1, GAP1_3; also called Basic amino-acid permease; L-arganine reversible transport via proton symport; L-arganinereversibletransportviaprotonsymport; L-arginine transport in via proton symport; obsolete duplicate of rxn05303
S-Adenosyl-L-methionine [inside] <=> S-Adenosyl-L-methionine [outside]
  TRANS-RXNBWI-115551.cm, rxn09784; BiGG AMETtm, U149; also called S-Adenosyl-L-methionine transport; S-adenosyl-L-methionine transport; TRANS-RXNBWI-115551.cd; TRANS-RXNBWI-115551.ce
S-Adenosyl-homocysteine [inside] <=> S-Adenosyl-homocysteine [outside]
  Transport of S-adenosyl-L-homocysteine, mitochondrial, rxn09785; BiGG AHCYStm, U150; also called S-Adenosylhomocysteine transport; S-adenosyl-L-homocysteine reversible transport; S-adenosyl-L-homocysteine transport; Transport of S-adenosyl-L-homocysteine
Adenine [inside] <=> Adenine [outside]
  Transport of adenine, mitochondrial, rxn09786; MetaCyc TRANS-RXN0-577; BiGG ADEtex, ADEtm, U144; also called EX_ade_e; Transport of adenine; adenine reversible transport; adenine transport via diffusion; obsolete duplicate of rxn08065, rxn10918, rxn33249
Acetate [inside] <=> Acetate [outside]
  Transport of acetate, mitochondrial, rxn09787; MetaCyc TRANS-RXN-455; BiGG ACtex, ACtm, ACtp, ACtr, U122; also called Acetate transport via diffusion; EX_ac_e; RXN0-1981.cp; R_TCP32; obsolete duplicate of rxn08063, rxn09866, rxn10904, rxn28609, rxn31359
O-Acetylcarnitine [inside] <=> O-Acetylcarnitine [outside]
  Transport of O-acetylcarnitine, mitochondrial, rxn09788; BiGG ACRNtim, ACRNtm, ACRNtp, U123; also called O-acetylcarnintine transport via diffusion; Transport of O-acetylcarnitine; acetylcarnitine transport
5-Methyltetrahydrofolate [inside] <=> 5-Methyltetrahydrofolate [outside]
  5-Methyltetrahydrofolate mitochondrial transport via diffusion, rxn09789; also called 5-Methyltetrahydrofolate transport via diffusion
5-Aminolevulinate [inside] <=> 5-Aminolevulinate [outside]
  5-Aminolevulinate mitochondrial transport, rxn09790; dG'0 0.0 +/- 1.1 kcal/mol (Group contribution); BiGG 5AOPtm; Rhea 64816, 64817, 64818, 64819; also called 5-Amino-4-oxopentanoate transport; 5-Aminolevulinate transport
trans-4-Hydroxy-L-proline [inside] <=> trans-4-Hydroxy-L-proline [outside]
  trans-4-hydroxy-L-proline mitochondrial transport via diffusion, rxn09791; BiGG 4HPRO-LTtm; also called protein-linked hydroxyproline transport; trans-4-hydroxy-L-proline transport via diffusion
4-Hydroxybenzoate [inside] <=> 4-Hydroxybenzoate [outside]
  4-Hydroxybenzoate mitochondrial transport, rxn09792; BiGG 4HBZtm; also called 4-Hydroxybenzoate transport; 4-Hydroxybenzoate transport (ex)
4-Hydroxy-2-oxoglutarate [inside] <=> 4-Hydroxy-2-oxoglutarate [outside]
  4-hydroxy-2-oxoglutarate mitochondrial transport via diffusion, rxn09793; dG'0 0.0 +/- 1.1 kcal/mol (Group contribution); BiGG 4H2OGLTtm, 4H2OGLTtp; also called 4-hydroxy-2-oxoglutarate transport via diffusion
ABEE [inside] <=> ABEE [outside]
  4-Aminobenzoate mitochondrial transport via diffusion, rxn09794; BiGG 4ABZt, 4ABZtm; also called 4-Aminobenzoate transport via diffusion
GABA [inside] <=> GABA [outside]
  4-aminobutanoate mitochondrial transport via diffusion, rxn09795; dG'0 0.0 +/- 1.0 kcal/mol (Group contribution); BiGG 4ABUTtm, ABUTtex; Rhea 35035, 35036, 35037, 35038; also called 4-aminobutanoate transport via diffusion; 4-aminobutyrate transport via diffusion; obsolete duplicate of rxn08028, rxn11326, rxn34349
4-Aminobutanal [inside] <=> 4-Aminobutanal [outside]
  4-aminobutanal mitochondrial transport via diffusion, rxn09796; dG'0 0.0 +/- 1.0 kcal/mol (Group contribution); BiGG 4ABUTNtm; also called 4-aminobutanal transport via diffusion
3-Octaprenyl-4-hydroxybenzoate (5 repeating units) [inside] <=> 3-Octaprenyl-4-hydroxybenzoate (5 repeating units) [outside]
  3-Octaprenyl-4-hydroxybenzoate mitochondrial transport, rxn09797; BiGG 3OPHB_5tm; also called 3-Octaprenyl-4-hydroxybenzoate transport
3MOP [inside] <=> 3MOP [outside]
  Transport of 3-methyl-2-oxopentanoate, mitochondrial, rxn09798; dG'0 0.0 +/- 1.1 kcal/mol (Group contribution); BiGG 3MOPt, 3MOPtm, U137b; also called 3-Methyl-2-oxopentanoate transport, diffusion; 3mop reversible trasport; Transport of 3-methyl-2-oxopentanoate
3-Methyl-2-oxobutanoate [inside] <=> 3-Methyl-2-oxobutanoate [outside]
  Transport of (R)-2-oxoisovalerate, mitochondrial, rxn09799; dG'0 0.0 +/- 1.1 kcal/mol (Group contribution); BiGG 3MOBtm, U136, U137; also called 3-methyl-2-oxobutanoate transport, diffusion; Transport of (R)-2-oxoisovalerate
2-isopropyl-3-oxosuccinate [inside] <=> 2-isopropyl-3-oxosuccinate [outside]
  3-Carboxy-4-methyl-2-oxopentanoate transport, diffusion, mitochondrial, rxn09800; BiGG 3C4MOPtm; also called 3-Carboxy-4-methyl-2-oxopentanoate transport, diffusion
2-Isopropylmalate [inside] <=> 2-Isopropylmalate [outside]
  Transport of 2-isopropylmalate, mitochondrial, rxn09801; BiGG 3C3HMPt, 3C3HMPtm, U131; also called 2-Isopropylmalate transport, diffusion; 3-Carboxy-3-hydroxy-4-methylpentanoate transport; Transport of 2-isopropylmalate
H+ [inside] + p-hydroxyphenylpyruvate [inside] <=> H+ [outside] + p-hydroxyphenylpyruvate [outside]
  3-(4-hydroxyphenyl)pyruvate mitochondrial transport via proton symport, rxn09802; BiGG 34HPPt2m, 34HPPt2p; also called 3-(4-hydroxyphenyl)pyruvate transport via proton symport
2-Oxoadipate [outside] <=> 2-Oxoadipate [inside]
  Transport of 2-oxoadipate, mitochondrial, rxn09803; dG'0 0.0 +/- 1.2 kcal/mol (Group contribution); BiGG 2OXOADPtim, U129; also called 2-oxoadipate transport via diffusion; Transport of 2-oxoadipate
2-Octaprenyl-6-methoxyphenol (5 repeating units) [inside] <=> 2-Octaprenyl-6-methoxyphenol (5 repeating units) [outside]
  2-Octaprenyl-6-methoxyprenol mitochondrial transport, rxn09804; also called 2-Octaprenyl-6-methoxyprenol transport
2-Methylcitrate [inside] <=> 2-Methylcitrate [outside]
  2-methylcitrate mitochondrial transport via diffusion, rxn09805; also called 2-methylcitrate transport via diffusion
2-Dehydropantoate [inside] <=> 2-Dehydropantoate [outside]
  2-Dehydropantoate mitochondrial transport, rxn09806; BiGG 2DHPtm; also called 2-Dehydropantoate transport
DAHP [inside] <=> DAHP [outside]
  2-Dehydro-3-deoxy-D-arabino-heptonate7-phohsphate mitochondrial transport via diffusion, rxn09807; BiGG 2DDA7Ptm; also called 2-Dehydro-3-deoxy-D-arabino-heptonate7-phohsphate transport via diffusion
UMP [inside] <=> UMP [outside]
  UMP nuclear transport, rxn09808; BiGG UMPtex, UMPtn; Rhea 27926, 27927, 27928, 27929; also called UMP transport; UMP transport via diffusion; obsolete duplicate of rxn09361, rxn29341, rxn34417
phosphatidyl-1D-myo-4-inositol, yeast specific [inside] <=> phosphatidyl-1D-myo-4-inositol, yeast specific [outside]
  phosphatidyl-1D-myo-4-inositol nuclear transport, yeast-specific, rxn09809; BiGG PTD4INOtn_SC; also called phosphatidyl-1D-myo-4-inositol transport, yeast-specific
1-Phosphatidyl-myo-inositol [inside] <=> 1-Phosphatidyl-myo-inositol [outside]
  phosphatidyl-1D-myo-insoitol nuclear transport, yeast-specific, rxn09810; BiGG PTD1INOtn_SC; also called phosphatidyl-1D-myo-insoitol transport, yeast-specific
H2O [outside] <=> H2O [inside]
  H2O transport, nuclear, rxn09812; dG'0 0.0 +/- 0.0 kcal/mol (Group contribution); MetaCyc RXN-22387, TRANS-RXN-145, TRANS-RXN0-547, TRANS-RXN0-603; BiGG H2Ot, H2Ot5, H2Oter, H2Otex, H2Otm, H2Otn; Rhea 29667, 29668, 29669, 29670; also called EX_h2o_e; H2O transport; H2O transport via diffusion; H2Otransportviadiffusion; obsolete duplicate of rxn05319, rxn08686, rxn08687, rxn09643, rxn09745, rxn09838, rxn09874, rxn31175, rxn33306, rxn34181
L-Glutamate [inside] + H+ [inside] <=> L-Glutamate [outside] + H+ [outside]
  glutamate nuclear transport via proton symport, rxn09813; dG'0 0.0 +/- 1.1 kcal/mol (Group contribution); BiGG AGC1_1, GLUt2, GLUt2m, GLUt2n, GLUt2r, GLUt2rpp; also called Amino acid transporter (glu-L); L-glutamate reversible transport via proton symport; L-glutamate transport in via proton symport; L-glutamate transport in/out via proton symporter; obsolete duplicate of rxn05297, rxn08631, rxn09751, rxn13303, rxn34378
L-Glutamine [inside] + H+ [inside] <=> L-Glutamine [outside] + H+ [outside]
  glutamine nuclear transport via proton symport, rxn09814; BiGG AGP1_4, DIP5_6, GAP1_8, GLNt2, GLNt2n, GLNt2r; also called General amino acid permease AGP1; L-glutamine reversible transport via proton symport; L-glutamine transport out via proton symport; amino acid transporter (gln-L); obsolete duplicate of rxn09678, rxn13302, rxn34375, rxn34499
GDP [inside] <=> GDP [outside]
  GDP nuclear transport, rxn09815; BiGG GDPtex, GDPtn; also called GDP transport; GDP transport via diffusion; obsolete duplicate of rxn08600, rxn29335
dUMP [inside] <=> dUMP [outside]
  dUMP nuclear transport, rxn09816; BiGG DUMPtex, DUMPtn; also called dUMP transport; dUMP transport via diffusion; obsolete duplicate of rxn08375, rxn29333
S-Dihydroorotate [inside] <=> S-Dihydroorotate [outside]
  (S)-Dihydrooroate nuclear transport, rxn09817; also called (S)-Dihydrooroate transport; (S)-Dihydroorotate transport via diffusion
dGDP [inside] <=> dGDP [outside]
  dGDP nuclear transport, rxn09818; BiGG DGDPtn; also called dGDP transport
dCDP [inside] <=> dCDP [outside]
  dCDP nuclear transport, rxn09819; BiGG DCDPtn; also called dCDP transport
dADP [inside] <=> dADP [outside]
  DADP nuclear transport, rxn09820; BiGG DADPtn; also called DADP transport
CO2 [outside] <=> CO2 [inside]
  CO2 nuclear transport via diffusion, rxn09821; dG'0 0.0 +/- 0.0 kcal/mol (Group contribution); MetaCyc TRANS-RXN0-545; BiGG CO2t, CO2tex, CO2tg, CO2tm, CO2tn, CO2tp; also called CO2 transport; CO2 transport (diffusion); CO2 transport out via diffusion; CO2 transport via diffusion; obsolete duplicate of rxn05467, rxn08237, rxn08238, rxn09706, rxn09775, rxn09860, rxn09876, rxn31163, rxn33396
CDP [inside] <=> CDP [outside]
  CDP nuclear transport, rxn09822; BiGG CDPtn; also called CDP transport
Carbamoylphosphate [inside] <=> Carbamoylphosphate [outside]
  carbamoyl phosphate nuclear transport via diffusion, rxn09823; BiGG CBPtn; also called R_Intracellular_Carbamoyl_phosphate_transport; carbamoyl phosphate transport via diffusion
N-Carbamoyl-L-aspartate [outside] <=> N-Carbamoyl-L-aspartate [inside]
  N-carbomoyl-L-aspartate transport, diffusion, rxn09824; BiGG CBASPtn
L-Aspartate [inside] + H+ [inside] <=> L-Aspartate [outside] + H+ [outside]
  aspartate nuclear transport via proton symport, rxn09825; dG'0 0.0 +/- 1.0 kcal/mol (Group contribution); BiGG AGC1_2, AGP3_2, ASPt2, ASPt2m, ASPt2n, ASPt2pp; also called Amino acid transporter (asp-L); Aspartate-H+ symport; General amino acid permease AGP3; L-aspartate reversible transport via proton symport; obsolete duplicate of rxn05217, rxn09781, rxn13233, rxn34358, rxn34456, rxn39046
S-Adenosyl-L-methionine [inside] <=> S-Adenosyl-L-methionine [outside]
  S-Adenosyl-L-methionine transport, nucleus, rxn09826; BiGG AMETtm, U149; also called S-Adenosyl-L-methionine transport; S-adenosyl-L-methionine transport; TRANS-RXNBWI-115551.cd; TRANS-RXNBWI-115551.ce; obsolete duplicate of rxn09784, rxn29883, rxn32578, rxn32583, rxn34146, rxn34470
S-Adenosyl-homocysteine [inside] <=> S-Adenosyl-homocysteine [outside]
  S-Adenosylhomocysteine transport, nucleus, rxn09828; BiGG AHCYStm, U150; also called S-Adenosylhomocysteine transport; S-adenosyl-L-homocysteine reversible transport; S-adenosyl-L-homocysteine transport; Transport of S-adenosyl-L-homocysteine; obsolete duplicate of rxn09785, rxn32485, rxn34469
2-Octaprenyl-6-methoxyphenol (5 repeating units) [inside] <=> 2-Octaprenyl-6-methoxyphenol (5 repeating units) [outside]
  2-Octaprenyl-6-methoxyprenol nuclear transport, rxn09829; also called 2-Octaprenyl-6-methoxyprenol transport; obsolete duplicate of rxn09804
2-Octaprenyl-6-hydroxyphenol (5 repeating units) [inside] <=> 2-Octaprenyl-6-hydroxyphenol (5 repeating units) [outside]
  2-Octaprenyl-6-hydroxyphenol nuclear transport, rxn09830; also called 2-Octaprenyl-6-hydroxyphenol transport
Pyruvate [inside] + H+ [inside] <=> Pyruvate [outside] + H+ [outside]
  pyruvate peroxisomal transport via proton symport, rxn09832; dG'0 0.0 +/- 0.8 kcal/mol (Group contribution); MetaCyc TRANS-RXN-335; BiGG JEN1_2, PYRt2, PYRt2m, PYRt2p, PYRt2r, PYRt2rpp; Rhea 64720, 64721, 64722, 64723; also called Pyruvate transport via proton symport; Transport of pyruvate; pyruvate reversible transport via proton symport; pyruvate transport in via proton symport; obsolete duplicate of rxn05469, rxn09217, rxn09717
H+ [inside] + Nicotinamide ribonucleotide [inside] <=> H+ [outside] + Nicotinamide ribonucleotide [outside]
  NMN peroxisomal transport via proton symport, rxn09834; BiGG NMNTP, NMNt2m, NMNt2p, U173; also called NMN transport via proton symport; Transport of nicotinamide mononucleotide; nmntp; obsolete duplicate of rxn09670, rxn09735
NH3 [inside] <=> NH3 [outside]
  ammonia peroxisomal transport, rxn09835; dG'0 0.0 +/- 0.0 kcal/mol (Group contribution); MetaCyc RXN-9615, TRANS-RXN-173, TRANS-RXN0-206, TRANS-RXN0-544; BiGG MEP1, MEP2, MEP3, NH3t, NH4t, NH4tex; Rhea 28747, 28748, 28749, 28750; also called Ammonia transport via diffusion; Ammonium transporter MEP1; EX_nh4_e; NH3 transport; obsolete duplicate of rxn05466, rxn08986, rxn08987, rxn09736, rxn13364, rxn29187, rxn29241, rxn29242, rxn39085
Oxaloacetate [inside] + L-Malate [outside] <=> Oxaloacetate [outside] + L-Malate [inside]
  malate/oxaloacetate shuttle, rxn09836; dG'0 -0.0 +/- 1.3 kcal/mol (Group contribution); BiGG MALOAAtp
H+ [inside] + Homocysteine [inside] <=> H+ [outside] + Homocysteine [outside]
  Homocysteine peroxisomal transport via proton symport, rxn09837; BiGG HCYSt2p; also called Homocysteine transport via proton symport
H2O [inside] <=> H2O [outside]
  H2O transport, peroxisomal, rxn09838; dG'0 0.0 +/- 0.0 kcal/mol (Group contribution); MetaCyc RXN-22387, TRANS-RXN-145, TRANS-RXN0-547, TRANS-RXN0-603; BiGG H2Ot, H2Ot5, H2Oter, H2Otex, H2Otm, H2Otn; Rhea 29667, 29668, 29669, 29670; also called EX_h2o_e; H2O transport; H2O transport via diffusion; H2Otransportviadiffusion; obsolete duplicate of rxn05319, rxn08686, rxn08687, rxn09643, rxn09745, rxn09812, rxn09874, rxn31175, rxn33306, rxn34181
Glyoxalate [inside] <=> Glyoxalate [outside]
  glyoxylate transport, peroxisomal, rxn09839; dG'0 0.0 +/- 0.8 kcal/mol (Group contribution); MetaCyc RXN0-1982; BiGG GLXt, GLXtp; Rhea 29723, 29724, 29725, 29726; also called JM_Cre_661; RXN0-1982.cp; glyoxylate transport
octanoate [inside] <=> octanoate [outside]
  fatty acid peroxisomal transport, rxn09840; MetaCyc TRANS-RXN0-272; BiGG FA80tp, OCTAtex; Rhea 29759, 29760, 29761, 29762; also called Octanoate transport via diffusion; TRANS-RXN0-272.cp; fatty acid transport; obsolete duplicate of rxn09036, rxn29141, rxn29352
hexacosanoate [inside] <=> hexacosanoate [outside]
  fatty acid peroxisomal transport, rxn09841; BiGG FA260tp; also called fatty acid transport
tetracosanoate [inside] <=> tetracosanoate [outside]
  fatty acid peroxisomal transport, rxn09842; BiGG FA240tp; Rhea 45260, 45261, 45262, 45263; also called fatty acid transport
H2O [inside] + ATP [inside] + Octadecynoyl-CoA [outside] => ADP [inside] + Phosphate [inside] + H+ [inside] + Octadecynoyl-CoA [inside]
  fatty acyl-CoA peroxisomal transport via ABC system, rxn09843; dG'0 -6.3 +/- 0.1 kcal/mol (eQuilibrator); BiGG FA182COAabcp; also called fatty acyl-CoA transport via ABC system
H2O [inside] + ATP [inside] + Octadecenoyl-CoA [outside] => ADP [inside] + Phosphate [inside] + H+ [inside] + Octadecenoyl-CoA [inside]
  fatty acyl-CoA peroxisomal transport via ABC system, rxn09844; dG'0 -6.3 +/- 0.1 kcal/mol (eQuilibrator); BiGG FA181COAabcp; also called fatty acyl-CoA transport via ABC system
H2O [inside] + ATP [inside] + strcoa [outside] => ADP [inside] + Phosphate [inside] + H+ [inside] + strcoa [inside]
  fatty acyl-CoA transport via ABC system, rxn09845; dG'0 -6.3 +/- 0.1 kcal/mol (eQuilibrator); BiGG FA180COAabcp
hexadecenoate [inside] <=> hexadecenoate [outside]
  fatty acid peroxisomal transport, rxn09846; BiGG FA161tp, HDCEAt, HDCEAtexi; also called Hexadecenoate transport via facilitated irreversible diffusion; fatty acid transport; fatty acid transport (16:1(9Z)); hexadecenoate (n-C16:1) transport in via uniport; obsolete duplicate of rxn08705, rxn09675, rxn34365
H2O [inside] + ATP [inside] + Hexadecenoyl-CoA [outside] => ADP [inside] + Phosphate [inside] + H+ [inside] + Hexadecenoyl-CoA [inside]
  fatty acyl-CoA peroxisomal transport via ABC system, rxn09847; dG'0 -6.3 +/- 0.1 kcal/mol (eQuilibrator); BiGG FA161COAabcp; also called fatty acyl-CoA transport via ABC system
Palmitate [inside] <=> Palmitate [outside]
  fatty acid peroxisomal transport, rxn09848; BiGG FA160tp, HDCAt, HDCAtex, HDCAtexi, U209; Rhea 45256, 45257, 45258, 45259; also called Hexadecanoate (n-C16:0) transport in via uniport; Hexadecanoate transport via diffusion; Hexadecanoate transport via facilitated irreversible diffusion; Transport of fatty acids; obsolete duplicate of rxn08704, rxn09676, rxn31182
H2O [inside] + ATP [inside] + Palmitoyl-CoA [outside] => ADP [inside] + Phosphate [inside] + H+ [inside] + Palmitoyl-CoA [inside]
  fatty acyl-CoA peroxisomal transport via ABC system, rxn09849; dG'0 -6.3 +/- 0.1 kcal/mol (eQuilibrator); BiGG FA160COAabcp; also called fatty acyl-CoA transport via ABC system
tetradecenoate [inside] <=> tetradecenoate [outside]
  fatty acid peroxisomal transport, rxn09850; BiGG FA141tp, TTDCEAtexi; also called Tetradecenoate transport via facilitated irreversible diffusion; fatty acid transport; obsolete duplicate of rxn09332
H2O [inside] + ATP [inside] + Tetradecenoyl-CoA [outside] => ADP [inside] + Phosphate [inside] + H+ [inside] + Tetradecenoyl-CoA [inside]
  fatty acid peroxisomal transport via ABC system, rxn09851; dG'0 -6.3 +/- 0.1 kcal/mol (eQuilibrator); BiGG FA141COAabcp; also called fatty acid transport via ABC system
Myristic acid [inside] <=> Myristic acid [outside]
  fatty acid peroxisomal transport, rxn09852; BiGG FA140tp, TTDCAt, TTDCAtex, TTDCAtexi, TTDCAtr, U208; Rhea 45252, 45253, 45254, 45255; also called Tetradecanoate (n-C14:0) transport in via uniport; Tetradecanoate transport via diffusion; Tetradecanoate transport via facilitated irreversible diffusion; Transport of fatty acids; obsolete duplicate of rxn09331, rxn09654
H2O [inside] + ATP [inside] + Myristoyl-CoA [outside] => ADP [inside] + Phosphate [inside] + H+ [inside] + Myristoyl-CoA [inside]
  fatty acid peroxisomal transport via ABC system, rxn09853; dG'0 -6.3 +/- 0.1 kcal/mol (eQuilibrator); BiGG FA140COAabcp; also called fatty acid transport via ABC system
ddca [inside] <=> ddca [outside]
  fatty acid peroxisomal transport, rxn09854; BiGG DDCAtex, DDCAtexi, FA120tp, Uc12; also called Fatty acid (dodecanoate) transport via diffusion; Fatty acid (dodecanoate) transport via facilitated irreversible diffusion; Fatty acid permease; fatty acid transport; obsolete duplicate of rxn08318, rxn13160
Decanoate [inside] <=> Decanoate [outside]
  fatty acid peroxisomal transport, rxn09855; MetaCyc TRANS-RXN-356; BiGG DCAtex, FA100tp, Uc10; also called Decanoate transport via diffusion; Fatty acid permease; decanoate export; fatty acid transport; obsolete duplicate of rxn08314, rxn13159
4-Hydroxy-L-glutamate [inside] <=> 4-Hydroxy-L-glutamate [outside]
  L-erythro-4-hydroxyglutamate peroxisomal transport via diffusion, rxn09856; dG'0 0.0 +/- 1.3 kcal/mol (Group contribution); BiGG E4HGLUtm, E4HGLUtp; also called L-erythro-4-hydroxyglutamate transport via diffusion; obsolete duplicate of rxn09766
Carnitine [inside] <=> Carnitine [outside]
  carnitine transport into peroxsiome, rxn09858; BiGG AGP2, CRNt, CRNtex, CRNtim, CRNtp, U124; Rhea 34959, 34960, 34961, 34962; also called General amino acid permease AGP2; L-carnitine reversible transport; L-carnitine transport via diffusion; Transport of carnitine; obsolete duplicate of rxn08265, rxn09691, rxn09773
Carnitine [inside] + O-Acetylcarnitine [outside] <=> Carnitine [outside] + O-Acetylcarnitine [inside]
  Transport of L-carnitine and O-acyl-L-carnitine, rxn09859; MetaCyc TRANS-RXN-177; BiGG CRC1, CRNCARtm, CRNCARtp; Rhea 49908, 49909, 49910, 49911; also called carnithine-acetylcarnithine carrier; carnitine carrier; carnitine-acetylcarnitine carrier; obsolete duplicate of rxn09774
CO2 [inside] <=> CO2 [outside]
  CO2 peroxisomal transport, rxn09860; dG'0 0.0 +/- 0.0 kcal/mol (Group contribution); MetaCyc TRANS-RXN0-545; BiGG CO2t, CO2tex, CO2tg, CO2tm, CO2tn, CO2tp; also called CO2 transport; CO2 transport (diffusion); CO2 transport out via diffusion; CO2 transport via diffusion; obsolete duplicate of rxn05467, rxn08237, rxn08238, rxn09706, rxn09775, rxn09821, rxn09876, rxn31163, rxn33396
Citrate [inside] + Isocitrate [outside] <=> Citrate [outside] + Isocitrate [inside]
  citrate/isocitrate antiport into peroxisome, rxn09861; BiGG CITtcm, CITtcp, CTP1_3; also called Tricarboxylate transport protein; citrate/isocitrate antiport; obsolete duplicate of rxn09777
L-Malate [inside] + Citrate [outside] <=> L-Malate [outside] + Citrate [inside]
  citrate/malate antiport into peroxisome, rxn09862; BiGG CITtam, CITtap, CTP1_1; also called Tricarboxylate transport protein; citrate/malate antiport; obsolete duplicate of rxn09779
ATP [inside] + ADP [outside] + H+ [outside] <=> ATP [outside] + ADP [inside] + H+ [inside]
  ADP/ATP transporter, peroxisomal, rxn09863; BiGG ATPtm-H, ATPtp-H; also called ADP/ATP transporter; obsolete duplicate of rxn09780
ATP [inside] + AMP [outside] + H+ [outside] <=> ATP [outside] + AMP [inside] + H+ [inside]
  AMP/ATP transporter, peroxisomal, rxn09864; BiGG ATP2tp_H; also called AMP/ATP transporter
L-Glutamate [outside] + L-Aspartate [inside] <=> L-Glutamate [inside] + L-Aspartate [outside]
  aspartate-glutamate peroxisomal shuttle, rxn09865; BiGG ASPGLU2m, ASPGLUtp; also called Aspartate-glutamate transporter; aspartate-glutamate shuttle
Acetate [inside] <=> Acetate [outside]
  acetate transport, peroxisomal, rxn09866; MetaCyc TRANS-RXN-455; BiGG ACtex, ACtm, ACtp, ACtr, U122; also called Acetate transport via diffusion; EX_ac_e; RXN0-1981.cp; R_TCP32; obsolete duplicate of rxn08063, rxn09787, rxn10904, rxn28609, rxn31359
O-Acetylcarnitine [outside] <=> O-Acetylcarnitine [inside]
  acetylcarnitine transport out of peroxisome, rxn09867; BiGG ACRNtim, ACRNtm, ACRNtp, U123; also called O-acetylcarnintine transport via diffusion; Transport of O-acetylcarnitine; acetylcarnitine transport; obsolete duplicate of rxn09788
4-Hydroxy-2-oxoglutarate [inside] <=> 4-Hydroxy-2-oxoglutarate [outside]
  4-hydroxy-2-oxoglutarate peroxisomal transport via diffusion, rxn09868; dG'0 0.0 +/- 1.1 kcal/mol (Group contribution); BiGG 4H2OGLTtm, 4H2OGLTtp; also called 4-hydroxy-2-oxoglutarate transport via diffusion; obsolete duplicate of rxn09793
H+ [inside] + p-hydroxyphenylpyruvate [inside] <=> H+ [outside] + p-hydroxyphenylpyruvate [outside]
  3-(4-hydroxyphenyl)pyruvate peroxisomal transport via proton symport, rxn09869; BiGG 34HPPt2m, 34HPPt2p; also called 3-(4-hydroxyphenyl)pyruvate transport via proton symport; obsolete duplicate of rxn09802
H+ [inside] + TRHL [inside] <=> H+ [outside] + TRHL [outside]
  trehalose vacuolar transport via proton symport, rxn09870; BiGG TREt2, TREt2v, U168; also called Transport of trehalose; trehalose transport in via proton symporter; trehalose transport via proton symport; obsolete duplicate of rxn09655